1,2-bis(2,4,6-tribromophenoxy)ethane
Gallus gallus, Comparative Toxicogenomics Database, MeSH C081014

1,2-bis(2,4,6-tribromophenoxy)ethane results in increased expression of mRNA:
- CYP1A1, CYP1A5 (PMID 21893176)

1,2-bis(2,4,6-tribromophenoxy)ethane results in decreased expression of mRNA:
- DIO3 (PMID 21893176)
